Transcription factor: AHR (aryl hydrocarbon receptor)
Species: Homo sapiens
Database: CollecTRI
Content: signed transcription factor to target gene interactions collected from curated and text-mined resources

Activated targets (56):
- IL17A (interleukin 17A): CytReg, ExTRI, NTNU curated; PMID 21266768, 21266776
- GUCY1A1 (guanylate cyclase 1 soluble subunit alpha 1): ExTRI, NTNU curated; PMID 16919260
- CSF2 (colony stimulating factor 2): CytReg; PMID 26860885
- SLCO2B1 (solute carrier organic anion transporter family member 2B1): GEREDB; PMID 15919853
- CYP1B1 (cytochrome P450 family 1 subfamily B member 1): DoRothEA-A, ExTRI, GEREDB, HTRI, Pavlidis2021, SIGNOR, TRRUST; PMID 10051545, 12213569, 12376470, 12801909, 12859982, 14728982, 16115918, 17012224, 17511620, 17709388, 17785579, 18059014 and 12 more
- CCNG2 (cyclin G2): ExTRI, NTNU curated, TRRUST; PMID 22596188
- FASLG (Fas ligand): ExTRI, GEREDB; PMID 15550680, 15972635, 16399633
- NR1I3 (nuclear receptor subfamily 1 group I member 3): GEREDB; PMID 17627975, 18978342
- MDM2 (MDM2 proto-oncogene): ExTRI, GEREDB; PMID 10856296
- RFC3 (replication factor C subunit 3): GEREDB, TRRUST; PMID 12417031, 20190398
- CD36 (CD36 molecule (CD36 blood group)): ExTRI, GEREDB; PMID 20303349, 20831858
- CCL1 (C-C motif chemokine ligand 1): CytReg, Pavlidis2021; PMID 16679317, 17900530
- CBR1 (carbonyl reductase 1): ExTRI, GEREDB, Pavlidis2021; PMID 17569794, 22531821
- IL1B (interleukin 1 beta): CytReg, ExTRI, GEREDB, TRRUST; PMID 14725856, 15019843, 23349129, 23452206
- MT2A (metallothionein 2A): ExTRI, NTNU curated, Pavlidis2021, TRRUST; PMID 23994556
- PRDM1 (PR/SET domain 1): GEREDB; PMID 20478695
- CYP2C8 (cytochrome P450 family 2 subfamily C member 8): GEREDB; PMID 11913539, 12369894, 12646173, 16538170, 19365803
- CDKN1B (cyclin dependent kinase inhibitor 1B): ExTRI, GEREDB; PMID 10398686, 15077192
- UGT1A1 (UDP glucuronosyltransferase family 1 member A1): ExTRI, Pavlidis2021, SIGNOR, TRRUST; PMID 15958654, 18172616, 19525444, 20201778
- UGT1A6 (UDP glucuronosyltransferase family 1 member A6): DoRothEA-A, ExTRI, GEREDB, HTRI, NTNU curated, Pavlidis2021, TRRUST; PMID 11368516, 19525444, 19831498, 8068691, 9466822, 9762354
- SLC7A5 (solute carrier family 7 member 5): Pavlidis2021; PMID 26944194
- TNFSF13B (TNF superfamily member 13b): CytReg, Pavlidis2021; PMID 17900530
- AHRR (aryl hydrocarbon receptor repressor): ExTRI, TRRUST; PMID 11742002, 18848529
- CYP1A1 (cytochrome P450 family 1 subfamily A member 1): DoRothEA-A, ExTRI, HTRI, NTNU curated, Pavlidis2021, SIGNOR, TRRUST; PMID 10359656, 10496959, 10731723, 11207035, 11368516, 11516172, 12051991, 12139968, 12213390, 12369894, 12376470, 12917420 and 54 more
- CXCL8 (C-X-C motif chemokine ligand 8): CytReg, ExTRI, GEREDB, Pavlidis2021; PMID 17823304, 18289803
- CDKN1A (cyclin dependent kinase inhibitor 1A): ExTRI, GEREDB; PMID 12203118, 24431146
- PCNA (proliferating cell nuclear antigen): TRRUST; PMID 12417031
- TFDP2 (transcription factor Dp-2): GEREDB; PMID 12417031
- CYP1A2 (cytochrome P450 family 1 subfamily A member 2): DoRothEA-A, ExTRI, GEREDB, HTRI, Pavlidis2021, TRRUST; PMID 11043581, 11064004, 15028720, 15664428, 16636061, 17785579, 17959153, 18360687, 18989830, 19022236, 19525444, 20595379 and 4 more
- ABCG2 (ATP binding cassette subfamily G member 2 (JR blood group)): ExTRI, GEREDB, NTNU curated, TRRUST; PMID 15917307, 20460431, 20804740, 21357443, 21678497
- IL21 (interleukin 21): CytReg, GEREDB; PMID 20676095
- ABCC4 (ATP binding cassette subfamily C member 4 (PEL blood group)): ExTRI, Pavlidis2021; PMID 20395535
- CCND1 (cyclin D1): ExTRI, NTNU curated, TRRUST; PMID 24380854
- MMP9 (matrix metallopeptidase 9): GEREDB; PMID 19371443, 19755661
- CDH1 (cadherin 1): GEREDB; PMID 19648964
- EREG (epiregulin): ExTRI, GEREDB, Pavlidis2021; PMID 16192470
- IFNG (interferon gamma): GEREDB; PMID 16289099, 19461128
- NFE2L2 (NFE2 like bZIP transcription factor 2): ExTRI, Pavlidis2021; PMID 15790560
- NCF1 (neutrophil cytosolic factor 1): Pavlidis2021; PMID 19559082
- SLC35A2 (solute carrier family 35 member A2): GEREDB; PMID 11043581
- ABCC5 (ATP binding cassette subfamily C member 5): GEREDB; PMID 15833929
- IDO1 (indoleamine 2,3-dioxygenase 1): GEREDB; PMID 21041655
- IGFBP1 (insulin like growth factor binding protein 1): ExTRI, GEREDB; PMID 18055878, 18827440
- SERPINE1 (serpin family E member 1): ExTRI, NTNU curated; PMID 12111005
- FGF9 (fibroblast growth factor 9): ExTRI, GEREDB; PMID 19358281
- IL10 (interleukin 10): CytReg, ExTRI, GEREDB; PMID 20676092, 20676095, 24315995
- FLG (filaggrin): ExTRI, Pavlidis2021; PMID 21835898
- IRF3 (interferon regulatory factor 3): Pavlidis2021; PMID 17900530
- IL22 (interleukin 22): CytReg, GEREDB; PMID 19578368, 19682928, 20231432, 20980695
- AREG (amphiregulin): GEREDB; PMID 16929009
- ABCC2 (ATP binding cassette subfamily C member 2): GEREDB; PMID 15833929
- ABCC3 (ATP binding cassette subfamily C member 3): GEREDB; PMID 15833929
- CXCL13 (C-X-C motif chemokine ligand 13): CytReg, Pavlidis2021; PMID 17900530
- PTGS2 (prostaglandin-endoperoxide synthase 2): ExTRI, GEREDB; PMID 12548657, 15213229, 18001219, 19056653
- TNF (tumor necrosis factor): CytReg, ExTRI, GEREDB; PMID 11470802, 15627257, 17588258, 19703987, 20181658, 25690886
- IL4 (interleukin 4): CytReg; PMID 27888289

Repressed targets (23):
- HSPB1 (heat shock protein family B (small) member 1): ExTRI, GEREDB; PMID 11174852, 14973392
- KNG1 (kininogen 1): GEREDB; PMID 11549291
- NQO1 (NAD(P)H quinone dehydrogenase 1): ExTRI, GEREDB; PMID 19138946, 21569840
- CD19 (CD19 molecule): ExTRI, GEREDB; PMID 7541987
- GATA3 (GATA binding protein 3): GEREDB; PMID 20706985
- FOXP3 (forkhead box P3): GEREDB; PMID 20706985
- LTBP1 (latent transforming growth factor beta binding protein 1): ExTRI, GEREDB; PMID 14762110, 15379962, 18508077, 18812170
- VEGFA (vascular endothelial growth factor A): ExTRI, GEREDB; PMID 17413038, 19182260
- TGFB1 (transforming growth factor beta 1): ExTRI, NTNU curated; PMID 14728982
- TGFB2 (transforming growth factor beta 2): GEREDB; PMID 19465936
- CDH13 (cadherin 13): ExTRI, GEREDB; PMID 12559965, 17324381
- SAA1 (serum amyloid A1): GEREDB; PMID 19333233
- MMP2 (matrix metallopeptidase 2): GEREDB; PMID 19755661
- TBX21 (T-box transcription factor 21): GEREDB; PMID 20706985
- CA3 (carbonic anhydrase 3): ExTRI, GEREDB; PMID 15930751
- BDNF (brain derived neurotrophic factor): ExTRI, GEREDB; PMID 19712055
- CA9 (carbonic anhydrase 9): GEREDB, Pavlidis2021, TRRUST; PMID 19154183
- IL12B (interleukin 12B): CytReg; PMID 19703987
- BRCA1 (BRCA1 DNA repair associated): ExTRI, NTNU curated, TRRUST; PMID 11782367, 16489025, 18259752, 20631324, 22197621
- PER1 (period circadian regulator 1): ExTRI, GEREDB; PMID 20106950
- SLCO1B1 (solute carrier organic anion transporter family member 1B1): GEREDB; PMID 11752118
- CD55 (CD55 molecule (Cromer blood group)): ExTRI, NTNU curated; PMID 22553215
- RORC (RAR related orphan receptor C): GEREDB; PMID 20706985

Targets with no sign in the literature, counted as activated by default (115):
- ABCA4 (ATP binding cassette subfamily A member 4): ExTRI; PMID 22761424
- ABCB1 (ATP binding cassette subfamily B member 1): ExTRI, GEREDB; PMID 11096091
- ABCB6 (ATP binding cassette subfamily B member 6 (LAN blood group)): ExTRI; PMID 22761424
- ACHE (acetylcholinesterase (Yt blood group)): ExTRI; PMID 10666294
- AFMID (arylformamidase): IntAct; PMID 25453901
- AGR2 (anterior gradient 2, protein disulphide isomerase family member): ExTRI; PMID 20299546
- AHR (aryl hydrocarbon receptor): ExTRI; PMID 10561076, 10620335, 10666294, 11742002, 12139968, 12951469, 14529614, 14678789, 15492120, 15964790, 16601081, 17511620 and 24 more
- AIP (AHR interacting HSP90 co-chaperone): ExTRI; PMID 17329248, 18805402, 9447995
- ALB (albumin): ExTRI; PMID 12051991
- ALDH3A1 (aldehyde dehydrogenase 3 family member A1): ExTRI; PMID 10352681, 9013560
- APAF1 (apoptotic peptidase activating factor 1): ExTRI; PMID 18524851
- APOA1 (apolipoprotein A1): ExTRI; PMID 22727790
- APP (amyloid beta precursor protein): ExTRI; PMID 9013767
- ARNT (aryl hydrocarbon receptor nuclear translocator): ExTRI, TRRUST; PMID 11238907, 14529614, 19255421, 23196670, 8631989
- ATM (ATM serine/threonine kinase): ExTRI; PMID 15123621
- BAX (BCL2 associated X, apoptosis regulator): ExTRI; PMID 11455387, 11479581
- BTK (Bruton tyrosine kinase): ExTRI; PMID 15728486
- CAD (carbamoyl-phosphate synthetase 2, aspartate transcarbamylase, and dihydroorotase): ExTRI; PMID 16675542
- CAT (catalase): ExTRI; PMID 20478378
- CCL2 (C-C motif chemokine ligand 2): GEREDB; PMID 17376491, 19265715
- CD2 (CD2 molecule): ExTRI; PMID 15728486
- CD40 (CD40 molecule): ExTRI; PMID 11046109, 12051995
- CDKN2A (cyclin dependent kinase inhibitor 2A): ExTRI; PMID 15111621, 17070097
- CDKN2B (cyclin dependent kinase inhibitor 2B): ExTRI; PMID 17070097
- CDX2 (caudal type homeobox 2): ExTRI; PMID 9013767
- CREBBP (CREB binding lysine acetyltransferase): ExTRI; PMID 10818089
- CRYAB (crystallin alpha B): ExTRI; PMID 18805402, 21494593
- CTSD (cathepsin D): ExTRI; PMID 10471301, 11165043, 16489053, 7786196, 8524236
- CTSG (cathepsin G): ExTRI; PMID 24145128
- CYP19A1 (cytochrome P450 family 19 subfamily A member 1): ExTRI; PMID 20823264
- CYP2B6 (cytochrome P450 family 2 subfamily B member 6): TRRUST; PMID 19928584
- DPEP1 (dipeptidase 1): ExTRI; PMID 22197621
- EGLN1 (egl-9 family hypoxia inducible factor 1): ExTRI; PMID 18072750
- ESR1 (estrogen receptor 1): ExTRI; PMID 15964790, 17511620, 17599377, 22071320, 23103859, 8391813
- ESR2 (estrogen receptor 2): ExTRI; PMID 15207704
- FGF21 (fibroblast growth factor 21): ExTRI; PMID 24769090
- FGFR1 (fibroblast growth factor receptor 1): ExTRI; PMID 17707923
- FOS (Fos proto-oncogene, AP-1 transcription factor subunit): DoRothEA-A, GEREDB, HTRI, TRRUST; PMID 10478842, 14973392
- FSCN1 (fascin actin-bundling protein 1): ExTRI; PMID 19340314
- FSHR (follicle stimulating hormone receptor): ExTRI; PMID 22116805
- FST (follistatin): ExTRI; PMID 16988001
- GCG (glucagon): ExTRI; PMID 11845228, 16988001, 18854429, 1986932, 7776982
- GCM1 (GCM transcription factor 1): ExTRI; PMID 23300953
- GH1 (growth hormone 1): GEREDB; PMID 16188257
- GHRHR (growth hormone releasing hormone receptor): ExTRI; PMID 10561076, 14678789, 18086832
- GNRH1 (gonadotropin releasing hormone 1): ExTRI; PMID 24914937
- GSTM1 (glutathione S-transferase mu 1): ExTRI; PMID 12051995
- HRK (harakiri, BCL2 interacting protein): GEREDB; PMID 18037991
- HSD17B8 (hydroxysteroid 17-beta dehydrogenase 8): ExTRI; PMID 24914937
- HSP90AB1 (heat shock protein 90 alpha family class B member 1): ExTRI; PMID 18805402, 2153080
- IGF1 (insulin like growth factor 1): ExTRI; PMID 24914937
- IGKV2D-26 (immunoglobulin kappa variable 2D-26): ExTRI; PMID 15657367
- IL13 (interleukin 13): TRRUST; PMID 22981205
- IL23A (interleukin 23 subunit alpha): ExTRI; PMID 24551268
- IL6 (interleukin 6): CytReg, ExTRI, GEREDB, NTNU curated, Pavlidis2021, TRRUST; PMID 14678569, 18483242, 19703987, 20106948, 20511231, 21104991, 21996739, 22912337, 23349129
- INSM1 (INSM transcriptional repressor 1): ExTRI; PMID 1652054, 8380231
- ISL1 (ISL LIM homeobox 1): ExTRI; PMID 8833653
- JUN (Jun proto-oncogene, AP-1 transcription factor subunit): ExTRI; PMID 24190040
- JUP (junction plakoglobin): ExTRI; PMID 23690540
- KISS1 (KiSS-1 metastasis suppressor): ExTRI; PMID 24914937
- L1CAM (L1 cell adhesion molecule): ExTRI; PMID 17707923, 17903170
- LHB (luteinizing hormone subunit beta): ExTRI; PMID 24145128
- LPL (lipoprotein lipase): GEREDB; PMID 18827440
- MFSD2A (MFSD2 lysolipid transporter A, lysophospholipid): ExTRI, NTNU curated, TRRUST; PMID 21736709
- MMP1 (matrix metallopeptidase 1): ExTRI, GEREDB; PMID 15075337, 19755661
- MYC (MYC proto-oncogene, bHLH transcription factor): ExTRI, NTNU curated, TRRUST; PMID 11114727, 16091746
- NAT1 (N-acetyltransferase 1): ExTRI; PMID 22644701
- NCF4 (neutrophil cytosolic factor 4): ExTRI; PMID 23478803
- NFIC (nuclear factor I C): ExTRI; PMID 23208493
- NR5A2 (nuclear receptor subfamily 5 group A member 2): ExTRI; PMID 23689136
- NRIP1 (nuclear receptor interacting protein 1): ExTRI; PMID 16391242
- PAEP (progestagen associated endometrial protein): GEREDB; PMID 15886252
- PAH (phenylalanine hydroxylase): ExTRI; PMID 24639079
- PAX5 (paired box 5): ExTRI; PMID 7541987
- PDLIM7 (PDZ and LIM domain 7): ExTRI; PMID 17963943, 19279104
- PHB2 (prohibitin 2): ExTRI; PMID 19358281
- POLK (DNA polymerase kappa): ExTRI; PMID 11733032
- PON1 (paraoxonase 1): ExTRI, NTNU curated; PMID 15458977
- PPARGC1B (PPARG coactivator 1 beta): ExTRI; PMID 21692888
- PPIG (peptidylprolyl isomerase G): ExTRI; PMID 18059014, 18065768, 19275551, 21498875, 22486318, 22951721
- PRL (prolactin): GEREDB; PMID 16188257
- RB1 (RB transcriptional corepressor 1): ExTRI; PMID 10644764
- RFC1 (replication factor C subunit 1): ExTRI; PMID 20451541
- RHOA (ras homolog family member A): ExTRI; PMID 24658119
- RNASE2 (ribonuclease A family member 2): ExTRI; PMID 8647842
- SDHB (succinate dehydrogenase complex iron sulfur subunit B): ExTRI; PMID 15820101
- SERPINB2 (serpin family B member 2): GEREDB; PMID 19822660
- SIM1 (SIM bHLH transcription factor 1): ExTRI; PMID 14660629
- SLC2A1 (solute carrier family 2 member 1): GEREDB; PMID 17872374
- SMARCA4 (SWI/SNF related BAF chromatin remodeling complex subunit ATPase 4): ExTRI; PMID 11805098
- SMOC2 (SPARC related modular calcium binding 2): ExTRI; PMID 19146932
- SNAI2 (snail family transcriptional repressor 2): ExTRI; PMID 16952353
- SOD1 (superoxide dismutase 1): ExTRI; PMID 20478378
- SOS1 (SOS Ras/Rac guanine nucleotide exchange factor 1): ExTRI, HTRI; PMID 20950586
- SPP1 (secreted phosphoprotein 1): ExTRI, GEREDB; PMID 15735673, 22037483
- SRSF3 (serine and arginine rich splicing factor 3): ExTRI; PMID 24190040
- STAR (steroidogenic acute regulatory protein): ExTRI; PMID 11595506
- STC2 (stanniocalcin 2): ExTRI, NTNU curated; PMID 23269473
- STS (steroid sulfatase): ExTRI; PMID 24914937
- SULT1E1 (sulfotransferase family 1E member 1): ExTRI; PMID 21828262
- TAC3 (tachykinin precursor 3): ExTRI; PMID 24914937
- TDO2 (tryptophan 2,3-dioxygenase): IntAct; PMID 25453901
- TF (transferrin): ExTRI; PMID 10620335
- TH (tyrosine hydroxylase): ExTRI; PMID 19500377, 22394336
- THBS1 (thrombospondin 1): ExTRI; PMID 18515748
- TNFRSF11A (TNF receptor superfamily member 11a): ExTRI; PMID 15123621, 18524851, 8168101
- TP53 (tumor protein p53): ExTRI, GEREDB; PMID 11191113, 15111621, 17070097, 20478272
- UBE2L3 (ubiquitin conjugating enzyme E2 L3): GEREDB; PMID 20478272
- UGT1A3 (UDP glucuronosyltransferase family 1 member A3): GEREDB; PMID 18677463
- UGT1A4 (UDP glucuronosyltransferase family 1 member A4): GEREDB; PMID 18433817
- UGT1A7 (UDP glucuronosyltransferase family 1 member A7): ExTRI; PMID 15820101
- VIT (vitrin): ExTRI; PMID 9015389
- WIF1 (Wnt inhibitory factor 1): ExTRI; PMID 21515334
- XPO1 (exportin 1): ExTRI; PMID 10731723
- YY1 (YY1 transcription factor): ExTRI; PMID 24639079
